3-Oxostearoyl-CoA (cpd14935) in ModelSEED biochemistry

formula C39H64N7O18P3S, charge -4, mass 1044.0; SMILES CCCCCCCCCCCCCCCC(=O)CC(=O)SCCNC(=O)CCNC(=O)[C@H](O)C(C)(C)COP(=O)([O-])OP(=O)([O-])OC[C@H]1O[C@@H](n2cnc3c(N)ncnc32)[C@H](O)[C@@H]1OP(=O)([O-])[O-]; InChIKey LGOGWHDPDVAUNY-LFZQUHGESA-J

Synonyms: 3'-phosphonatoadenosine 5'-{3-[(3R)-3-hydroxy-2,2-dimethyl-4-oxo-4-{[3-oxo-3-({2-[(3-oxooctadecanoyl)sulfanyl]ethyl}amino)propyl]amino}butyl] diphosphate}; 3-Ketostearoyl-CoA; 3-Oxooctadecanoyl-CoA; 3-ketooctadecanoyl-CoA(4-); 3-ketooctadecanoyl-coenzyme A(4-); 3-ketostearoyl-CoA(4-); 3-ketostearoyl-coenzyme A(4-); 3-oxo-stearoyl-CoA

KEGG C16216; MetaCyc CPD-10260; ChEBI 71407; BiGG 3ohodcoa, 3oodcoa

Formed in:
- H+ + Malonyl-CoA + Palmitoyl-CoA <=> CoA + CO2 + 3-Oxostearoyl-CoA (rxn07572, EC 2.3.1.-, 2.3.1.199)
- NAD + (S)-3-Hydroxyoctadecanoyl-CoA <=> NADH + H+ + 3-Oxostearoyl-CoA (rxn08700, EC 1.1.1.35)
- NAD + 3-Hydroxystearoyl-CoA <=> NADH + H+ + 3-Oxostearoyl-CoA (rxn12277)
- NADP + (3R)-3-hydroxy-stearoyl-CoA <=> NADPH + H+ + 3-Oxostearoyl-CoA (rxn23530, EC 1.1.1.-)
Consumed in:
- NADPH + H+ + 3-Oxostearoyl-CoA <=> NADP + 3-Hydroxystearoyl-CoA (rxn07573, EC 1.1.1.-)
- CoA + 3-Oxostearoyl-CoA <=> Acetyl-CoA + Palmitoyl-CoA (rxn08767, EC 2.3.1.16)
- NADPH + H+ + 3-Oxostearoyl-CoA <=> NADP + (S)-3-Hydroxyoctadecanoyl-CoA (rxn34618)